Automatic matches of the figure's words to Homo sapiens gene names (unchecked): BCL2L1, CDC25C, MTOR
Automatic matches of the figure's words to Mus musculus gene names (unchecked): Bcl2l1, Cdc25c, Mtor

Caption: Regulation of cell proliferation, migration and cell cycle by ILP-2. ILP-2 activates Bcl-2, ECM1-Akt signaling pathway, inhibits CHK2 expression and promotes cell proliferation, autophagy, migration as well as cell cycle transition.
Paper: ILP-2: A New Bane and Therapeutic Target for Human Cancers. Zhiliang Zhang, et al. Front Oncol. 2022;12:922596. PMC9260022, F4
Pathway figure: ILP-2: A New Bane and Therapeutic Target for Human Cancers
